Pathway figure: Biological mechanism by which calcium supplement using ACC augments Sim mediated BMP-2-induced osteoblast differentiation is shown as Runx2 expression and ALP activity through the BMP-Smad signaling pathway
Paper: Calcium Supplement by Tetracycline guided amorphous Calcium Carbonate potentiates Osteoblast promotion for Synergetic Osteoporosis Therapy. Jianwei Wang, et al. Theranostics. 2020;10(19):8591-8605. PMC7392017, S1

Caption: A biological mechanism by which calcium supplement using ACC augments Sim mediated BMP-2-induced osteoblast differentiation is shown as Runx2 expression and ALP activity through the BMP-Smad signaling pathway.
